Reactions of EC class 2.1.4 outside named pathways (BKMS-react)

1. L-arginine + L-lysine = L-ornithine + L-homoarginine
   enzyme: glycine amidinotransferase (EC 2.1.4.1); L-arginine:L-lysine amidinotransferase (EC 2.1.4.3)
   note: natural substrates
   ids: MetaCyc RXN-13073; BRENDA BR52910,BS320133